Pathway: lipoprotein biosynthesis (diacylglyceryl transfer)
Organism: Escherichia coli (strain K12 / DH10B)

Class: Protein modification

Member: Phosphatidylglycerol--prolipoprotein diacylglyceryl transferase, gene lgt (ECDH10B_2998), UniProt B1XDN4, EC 2.5.1.145
  L-cysteinyl-[prolipoprotein] + a 1,2-diacyl-sn-glycero-3-phospho-(1'-sn-glycerol) = an S-1,2-diacyl-sn-glyceryl-L-cysteinyl-[prolipoprotein] + sn-glycerol 1-phosphate + H(+) [RHEA:56712]
  Location: Cell inner membrane; Multi-pass membrane protein
  Function: Catalyzes the transfer of the diacylglyceryl group from phosphatidylglycerol to the sulfhydryl group of the N-terminal cysteine of a prolipoprotein, the first step in the formation of mature lipoproteins.
  Evidence for the pathway: by sequence model
